4 reactions in ModelSEED biochemistry, ordered through shared intermediates.

1. hn <=> (nothing)
  Cyclic Electron Transport Chain, rxn33887
2. ATP + Watasenia luciferin => PPi + adenylylcoelenterazine disulfonate
  unnamed reaction, rxn45913
3. H2O + O2 + adenylylcoelenterazine disulfonate => AMP + H+ + coelenterazine disulfonate dioxetanone
  unnamed reaction, rxn44729
4. coelenterazine disulfonate dioxetanone => CO2 + Oxidized Watasenia luciferin
  unnamed reaction, rxn42388

Name of this MetaCyc pathway: squid bioluminescence
Classes: Bioluminescence